Text mining of the figure suggests these Homo sapiens genes: SRGN, PLCD1, HEXB, TNFRSF11A, NNAT, HMGCR, F2R, CDKN1C, EBP
Text mining of the figure suggests these Mus musculus genes: Srgn, Plcd1, Hexb, Tnfrsf11a, Nnat, Ca3, Hmgcr, F2r, Cdkn1c, Ebp

Caption: (A) There are nine significant imprinting-by-imprinting epistatic ASE/DE/phenotype sets in the F16 advanced intercross population (n = 1002). Interactions are shown as lines connecting ASE (yellow) and DE genes (purple). Chromosome number is shown around the plot. (B) The epistatic parent-of-origin effect network is comprised of key steps in a putative pathway regulating differentiation and survival of adipocytes. This pathway was constructed by incorporating previously published cellular functions. The pathway members are color coded in blue for ASE genes (Plcd1, Nnat, and Cdkn1c) and green for DE genes (F2r, Hexb, Hmgcr, Car3, Tnfrsf11a, and Srgn). The network breaks down into potentiation, transduction, and response. Nnat and Hexb potentiate signaling by managing availability and accumulation of calcium necessary for signal transduction. Once a signal is received, F2r and Plcd1 transduce it by activating second messengers to initiate a response. This response initiates an adipogenesis cellular program that affects expression of Cdkn1c, Hmgcr, Car3, Tnfrsf11a, and Srgn.
Paper: Parent-of-origin effects propagate through networks to shape metabolic traits. Juan F Macias-Velasco, et al. eLife. 2022;11:e72989. PMC9075957, F3
Pathway figure: Interacting genes form a diet-responsive network affecting adipogenesis
